Drug: Nifenazone (JAN/INN)
KEGG drug D01437

Properties:
- Formula: C17H16N4O2
- Exact mass: 308.1273
- Mol weight: 308.33

Efficacy:
- Analgesic, Antirheumatic

Interactions:
- Drug interaction

Class:
- Anti-inflammatory
- DG01504  Nonsteroidal anti-inflammatory drug (NSAID)
- DG01947  Anti-inflammatory drug, pyrazolone

Classification:
- Anatomical Therapeutic Chemical (ATC) classification > M MUSCULO-SKELETAL SYSTEM > M02 TOPICAL PRODUCTS FOR JOINT AND MUSCULAR PAIN > M02A TOPICAL PRODUCTS FOR JOINT AND MUSCULAR PAIN > M02AA Antiinflammatory preparations, non-steroids for topical use > M02AA24 Nifenazone
- Anatomical Therapeutic Chemical (ATC) classification > N NERVOUS SYSTEM > N02 ANALGESICS > N02B OTHER ANALGESICS AND ANTIPYRETICS > N02BB Pyrazolones > N02BB05 Nifenazone
- Drug groups > Anti-inflammatory > DG01504  Nonsteroidal anti-inflammatory drug (NSAID) > DG01947  Anti-inflammatory drug, pyrazolone

Comment:
- Pyrazolone derivative
- ATC code: M02AA24 N02BB05

Cross-references:
- CAS: 2139-47-1
- PubChem: 7848500
- ChEBI: 31910
- LigandBox: D01437
- NIKKAJI: J7.334B
